aralkylamine N-acetyltransferase
Rhea reaction RHEA:20497

Enzyme classification: EC 2.3.1.87, aralkylamine N-acetyltransferase
Equation: a 2-arylethylamine + acetyl-CoA = an N-acetyl-2-arylethylamine + CoA + H(+)
Left side:
- a 2-arylethylamine [2-arylethylammomium(1+)]: CHEBI:77827; formula C2H7NR, charge 1; SMILES *CC[NH3+]
- acetyl-CoA [acetyl-CoA(4−)]: CHEBI:57288; formula C23H34N7O17P3S, charge -4; SMILES CC(=O)SCCNC(=O)CCNC(=O)[C@H](O)C(C)(C)COP(=O)([O-])OP(=O)([O-])OC[C@H]1O[C@@H](n2cnc3c(N)ncnc32)[C@H](O)[C@@H]1OP(=O)([O-])[O-]
Right side:
- an N-acetyl-2-arylethylamine [N-acetyl-2-arylethylamine]: CHEBI:55469; formula C4H8NOR, charge 0; SMILES *CCNC(C)=O
- CoA [coenzyme A(4−)]: CHEBI:57287; formula C21H32N7O16P3S, charge -4; SMILES CC(C)(COP(=O)([O-])OP(=O)([O-])OC[C@H]1O[C@@H](n2cnc3c(N)ncnc32)[C@H](O)[C@@H]1OP(=O)([O-])[O-])[C@@H](O)C(=O)NCCC(=O)NCCS
- H(+) [hydron]: CHEBI:15378; formula H, charge 1; SMILES [H+]
Reaction SMILES (left to right): *CC[NH3+].CC(=O)SCCNC(=O)CCNC(=O)[C@H](O)C(C)(C)COP(=O)([O-])OP(=O)([O-])OC[C@H]1O[C@@H](N2C=NC3=C2N=CN=C3N)[C@H](O)[C@@H]1OP(=O)([O-])[O-]>>*CCNC(C)=O.CC(C)(COP(=O)([O-])OP(=O)([O-])OC[C@H]1O[C@@H](N2C=NC3=C2N=CN=C3N)[C@H](O)[C@@H]1OP(=O)([O-])[O-])[C@@H](O)C(=O)NCCC(=O)NCCS.[H+]
Status: approved, chemically balanced.
Gene Ontology function: GO:0004059 aralkylamine N-acetyltransferase activity
Cross-references: MetaCyc ARALKYLAMINE-N-ACETYLTRANSFERASE-RXN; KEGG R03760
Specific form of: an arylamine + acetyl-CoA = an N-acetylarylamine + CoA (RHEA:16613)
General form of 8 reaction(s):
- serotonin + acetyl-CoA = N-acetylserotonin + CoA + H(+) (RHEA:25217)
- dopamine + acetyl-CoA = N-acetyldopamine + CoA + H(+) (RHEA:51388)
- tyramine + acetyl-CoA = N-acetyltyramine + CoA + H(+) (RHEA:66136)
- octopamine + acetyl-CoA = N-acetyloctopamine + CoA + H(+) (RHEA:66140)
- 5-methoxytryptamine + acetyl-CoA = melatonin + CoA + H(+) (RHEA:66144)
- 2-phenylethylamine + acetyl-CoA = N-(2-phenylethyl)acetamide + CoA + H(+) (RHEA:66148)
- noradrenaline + acetyl-CoA = N-acetylnoradrenaline + CoA + H(+) (RHEA:66152)
- tryptamine + acetyl-CoA = N-acetyltryptamine + CoA + H(+) (RHEA:66196)

Enzymes curated in Swiss-Prot (13 proteins, 11 organisms):
- Bos taurus (Bovine): AANAT, Serotonin N-acetyltransferase (O02785; experimental; PMID:10036306)
- Drosophila melanogaster (Fruit fly): speck, Arylalkylamine N-acetyltransferase 1 (Q94521; experimental; PMID:22716280, PMID:25406072, PMID:7498465, PMID:8901578, PMID:9703021); AANATL2, Arylalkylamine N-acetyltransferase-like 2 (Q9VMG0; physiological direction left-to-right; experimental; PMID:11098219, PMID:24444601, PMID:26476413, PMID:31385627); AANATL7, Arylalkylamine N-acetyltransferase-like 7 (Q9W4Y1; physiological direction left-to-right; experimental; PMID:25850002)
- Homo sapiens (Human): AANAT, Serotonin N-acetyltransferase (Q16613; experimental; PMID:11313340)
- Macaca mulatta (Rhesus macaque): AANAT, Serotonin N-acetyltransferase (O97756; experimental; PMID:12364461)
- Ovis aries (Sheep): AANAT, Serotonin N-acetyltransferase (Q29495; experimental; PMID:10319816, PMID:11313340, PMID:11884405, PMID:11902838, PMID:15644438, PMID:18362150)
- Gallus gallus (Chicken): AANAT, Serotonin N-acetyltransferase (P79774; by similarity)
- Mesocricetus auratus (Golden hamster): AANAT, Serotonin N-acetyltransferase (Q9R0A9; by similarity)
- Mus musculus (Mouse): Aanat, Serotonin N-acetyltransferase (O88816; by similarity)
- Oryza sativa subsp. indica (Rice): SNAT1, Serotonin N-acetyltransferase 1, chloroplastic (A2Y5T7; by similarity)
- Pan troglodytes (Chimpanzee): AANAT, Serotonin N-acetyltransferase (Q5IS55; by similarity)
- Rattus norvegicus (Rat): Aanat, Serotonin N-acetyltransferase (Q64666; by similarity)

Literature: PMID:9804794, PMID:11884405, PMID:9446620, PMID:9703021, PMID:24444601, PMID:10722724, PMID:11313340, PMID:7498465, PMID:8901578, PMID:25406072, PMID:11098219, PMID:22998157
